EC 2.7.1.100: S-methyl-5-thioribose kinase

Reaction catalysed:
- 5-(methylsulfanyl)-D-ribose + ATP = 5-(methylsulfanyl)-alpha-D-ribose 1-phosphate + ADP + H(+)
Other names: 5-methylthioribose kinase; methylthioribose kinase; MTR kinase
Comments:
- Also acts, more slowly, on CTP.
Class: Transferases (EC 2.-.-.-) > Transferring phosphorus-containing groups (EC 2.7.-.-) > Phosphotransferases with an alcohol group as acceptor (EC 2.7.1.-)
Rhea reactions: 5-(methylsulfanyl)-D-ribose + ATP = 5-(methylsulfanyl)-alpha-D-ribose 1-phosphate + ADP + H(+) (RHEA:22312)
Pathways recorded on its proteins:
- Amino-acid biosynthesis; L-methionine biosynthesis via salvage pathway; S-methyl-5-thio-alpha-D-ribose 1-phosphate from S-methyl-5'-thioadenosine (hydrolase route) (45)
- Carbohydrate degradation (1)

Swiss-Prot proteins (46 in 45 organisms):
- Arabidopsis thaliana (Mouse-ear cress): MTK (Q9C6D2)
- Bacillus anthracis: mtnK (Q81MJ5)
- Bacillus anthracis (strain A0248): mtnK (C3P742)
- Bacillus anthracis (strain CDC 684 / NRRL 3495): mtnK (C3LIA3)
- Bacillus cereus (strain 03BB102): mtnK (C1EQQ8)
- Bacillus cereus (strain AH187): mtnK (B7HN10)
- Bacillus cereus (strain AH820): mtnK (B7JL13)
- Bacillus cereus (strain ATCC 10987 / NRS 248): mtnK (Q731R6)
- Bacillus cereus (strain ATCC 14579 / DSM 31 / CCUG 7414 / JCM 2152 / NBRC 15305 / NCIMB 9373 / NCTC 2599 / NRRL B-3711): mtnK (Q819F1)
- Bacillus cereus (strain B4264): mtnK (B7H924)
- Bacillus cereus (strain G9842): mtnK (B7IWE5)
- Bacillus cereus (strain Q1): mtnK (B9IWP6)
- Bacillus cereus (strain ZK / E33L): mtnK (Q635P6)
- Bacillus cytotoxicus (strain DSM 22905 / CIP 110041 / 391-98 / NVH 391-98): mtnK (A7GS57)
- Bacillus licheniformis (strain ATCC 14580 / DSM 13 / JCM 2505 / CCUG 7422 / NBRC 12200 / NCIMB 9375 / NCTC 10341 / NRRL NRS-1264 / Gibson 46): mtnK (Q65KK1)
- Bacillus mycoides (strain KBAB4) (Bacillus weihenstephanensis): mtnK (A9VFD6)
- Bacillus pumilus (strain SAFR-032): mtnK (A8FCG6)
- Bacillus subtilis (strain 168): mtnK (O31663)
- Bacillus thuringiensis (strain Al Hakam): mtnK (A0RI39)
- Bacillus thuringiensis serovar kurstaki (strain ATCC 35866 / NRRL B-4488 / HD73): drdK (P0DTQ2)
- Bacillus thuringiensis subsp. konkukian (strain 97-27): mtnK (Q6HED2)
- Bacillus velezensis (strain DSM 23117 / BGSC 10A6 / LMG 26770 / FZB42) (Bacillus amyloliquefaciens subsp. plantarum): mtnK (A7Z3X1)
- Citrobacter koseri (strain ATCC BAA-895 / CDC 4225-83 / SGSC4696): mtnK (A8ANI4)
- Cronobacter sakazakii (strain ATCC BAA-894) (Enterobacter sakazakii): mtnK (A7MKY0)
- Enterobacter sp. (strain 638): mtnK (A4W7Z0)
- Erwinia tasmaniensis (strain DSM 17950 / CFBP 7177 / CIP 109463 / NCPPB 4357 / Et1/99): mtnK (B2VIQ9)
- Escherichia coli O45:K1 (strain S88 / ExPEC): mtnK (B7MMH5)
- Exiguobacterium artemiae (strain DSM 17290 / CCUG 55495 / CIP 109462 / JCM 13490 / 255-15) (Exiguobacterium sibiricum): mtnK (B1YIY3)
- Geobacillus kaustophilus (strain HTA426): mtnK (Q5L1E5)
- Geobacillus sp. (strain WCH70): mtnK (C5D7U6)
- Geobacillus thermodenitrificans (strain NG80-2): mtnK (A4ILL2)
- Klebsiella pneumoniae: mtnK (Q9F0P1)
- Klebsiella pneumoniae subsp. pneumoniae (strain ATCC 700721 / MGH 78578): mtnK (A6T655)
- Klebsiella variicola (strain 342) (Klebsiella pneumoniae): mtnK (B5XZW3)
- Oryza sativa subsp. japonica (Rice): MTK1 (Q7XR61), MTK2 (Q7XR60)
- Pectobacterium atrosepticum (strain SCRI 1043 / ATCC BAA-672) (Erwinia carotovora subsp. atroseptica): mtnK (Q6D1H0)
- Pectobacterium carotovorum subsp. carotovorum (strain PC1): mtnK (C6DCZ0)
- Serratia proteamaculans (strain 568): mtnK (A8GAB2)
- Yersinia enterocolitica serotype O:8 / biotype 1B (strain NCTC 13174 / 8081): mtnK (A1JP08)
- Yersinia pestis (strain Pestoides F): mtnK (A4TPM8)
- Yersinia pestis bv. Antiqua (strain Angola): mtnK (A9R2Z4)
- Yersinia pseudotuberculosis serotype I (strain IP32953): mtnK (Q66E15)
- Yersinia pseudotuberculosis serotype IB (strain PB1/+): mtnK (B2K634)
- Yersinia pseudotuberculosis serotype O:1b (strain IP 31758): mtnK (A7FLL0)
- Yersinia pseudotuberculosis serotype O:3 (strain YPIII): mtnK (B1JIK2)
